Polypeptide chain elongation in Corynebacterium jeikeium (strain K411)

Class: Protein biosynthesis

Member: Elongation factor P, gene efp (jk1028), UniProt Q4JVG5
  Location: Cytoplasm
  Function: Involved in peptide bond synthesis. Stimulates efficient translation and peptide-bond synthesis on native or reconstituted 70S ribosomes in vitro. Probably functions indirectly by altering the affinity of the ribosome for aminoacyl-tRNA, thus increasing their reactivity as acceptors for peptidyl transferase.
  Evidence for the pathway: by sequence model
